Pathway figure: SARS-CoV-2 Neuronal Invasion and Complications: Potential Mechanisms and Therapeutic Approaches
Paper: SARS-CoV-2 Neuronal Invasion and Complications: Potential Mechanisms and Therapeutic Approaches. Olivia Swain, et al. J Neurosci. 2021 Jun 23;41(25):5338-5349. PMC8221594, F1
Possible Homo sapiens genes, matched automatically to the figure's text: CCV, ACE2, MTOR, RPTOR

Caption: Schematic diagram of proposed SARS-CoV-2 entry into neurons and the role of mitochondria. In a healthy neuron, the initial binding of SARS-CoV-2 to receptors and unknown neuronal TTSP complex initiate CME. CCV containing the virus fuses with endosomes to expose the virus to the endoplasmic reticulum (ER) to make new viral proteins for viral replication. We hypothesize that at the mitochondria, the endosomes fuse with mTORC1-bound lysosomes to form a hybrid endolysosome, which can also interact with ER or fuse with autophagosomes in the autophagy pathway. The lysosome–autophagy pathway is active in healthy neurons, allowing degradation of CoV vesicles and virus clearance. In high-risk COVID patients, neurons have dysfunctional mitochondria and the lysosome–autophagy signaling is impaired, leading to increased virus replication and ROS/iron levels. The high levels of ROS/iron production initiate the induction of pathways such as apoptosis or ferroptosis.
